IL20RA: innate immunity interactions
Curated in InnateDB. Organism: Homo sapiens.

Complex of 3 interactors (physical association). saturation binding, fibroblast, kidney cell line, PMID 11163236
Complex of 3 interactors (physical association). saturation binding, fibroblast, kidney, PMID 11706020
Complex of 3 interactors (physical interaction). x-ray crystallography, PMID 22232181
IL26 interacts with IL20RA (physical association). solid phase assay, PMID 15178681